# mediator of RNA polymerase II transcription subunit 19
KEGG ortholog K15137
Symbol: MED19

Functional classification
- KEGG Orthology (KO) > Brite Hierarchies > Protein families: genetic information processing > Transcription machinery
- Transcription machinery > Eukaryotic type > RNA polymerase II system > Mediator complex > Head

Genes in model organisms
- Homo sapiens (human): MED19
- Mus musculus (house mouse): Med19
- Drosophila melanogaster (fruit fly): MED19
- Caenorhabditis elegans (nematode): mdt-19
- Rattus norvegicus (rat): Med19
- Danio rerio (zebrafish): med19b, med19a

References
- Ding XF et al. Med19 promotes gastric cancer progression and cellular growth. Gene 504:262-7 (2012) doi:10.1016/j.gene.2012.04.033
